alfacalcidol
Bos taurus, Comparative Toxicogenomics Database, MeSH C008088

Alfacalcidol results in decreased secretion of protein:
- PTH (PMID 16221703)

Interactions in context:
- CYP11A1 protein results in increased hydroxylation of alfacalcidol (PMID 19000766)
- [CYP11A1 protein results in increased hydroxylation of alfacalcidol] which results in increased chemical synthesis of 1alpha,20-dihydroxyvitamin D3 (PMID 19000766)
